PROTEIN-LIPOYLLYSINE (cpd27820) in ModelSEED biochemistry

formula C14H25N2O2R2S2, charge 1; SMILES *[NH2+][C@@H](CCCCNC(=O)CCCC[C@H]1CCSS1)C(*)=O

Synonyms: a [glycine-cleavage complex H protein] N6-[(R)-lipoyl]-L-lysine

MetaCyc PROTEIN-LIPOYLLYSINE

Formed in:
- Lipoyl-AMP + Apo-GcvH <=> AMP + PROTEIN-LIPOYLLYSINE (rxn23337, EC 2.7.7.63)
- NAD + DIHYDROLIPOYL-GCVH <=> NADH + H+ + PROTEIN-LIPOYLLYSINE (rxn25042, EC 1.8.1.4)
- Lipoyl-ACP + Apo-GcvH <=> ACP + PROTEIN-LIPOYLLYSINE (rxn25980)
- ATP + H+ + (R)-Lipoic acid + Apo-GcvH <=> PPi + AMP + PROTEIN-LIPOYLLYSINE (rxn25981, EC 2.7.7.63)
- 2 S-Adenosyl-L-methionine + Octanoylated-Gcv-H + 2 Reduced-2Fe-2S-Ferredoxins + 2 Sulfurated-Sulfur-Acceptors <=> 2 L-Methionine + 2 H+ + 2 5'-Deoxyadenosine + 2 Oxidized-2Fe-2S-Ferredoxins + PROTEIN-LIPOYLLYSINE + 2 Unsulfurated-Sulfur-Acceptors (rxn41513, EC 2.8.1.8)
- Lipoyl-AMP + Gcv-H <=> AMP + 2 H+ + PROTEIN-LIPOYLLYSINE (rxn41963)
- Lipoyl-ACP + Gcv-H <=> H+ + ACP + PROTEIN-LIPOYLLYSINE (rxn43698)
- ATP + (R)-Lipoic acid + Gcv-H <=> PPi + AMP + H+ + PROTEIN-LIPOYLLYSINE (rxn46869)
Consumed in:
- Glycine + H+ + PROTEIN-LIPOYLLYSINE <=> CO2 + AMINOMETHYLDIHYDROLIPOYL-GCVH (rxn19764, EC 1.4.4.2)
- Lipoyl-Protein + PROTEIN-LIPOYLLYSINE <=> Gcv-H + Lipoyl-Protein-N6-lipoyllysine (rxn23331)
- BCCP-monomers + PROTEIN-LIPOYLLYSINE <=> Gcv-H + Lipoyl-Protein-N6-lipoyllysine (rxn41928, EC 2.3.1.200)